EC 2.7.11.8: Fas-activated serine/threonine kinase (BRENDA)

Protein in Homo sapiens: FASTK (Q14296) [Tian 1995, Li 2004a, Li 2004b, Amin 2020]; studied in [Izquierdo 2007, Zhi 2013]
Natural substrates and products in Homo sapiens: ATP + TIA-1 -> ADP + ? (rapidly activated during Fas-mediated apoptosis. Phosphorylation of TIA-1 precedes the onset of DNA fragmentation, suggesting a role in signaling downstream events in the apoptotic program) [Tian 1995]; ATP + [Fas-activated serine/threonine protein] -> ADP + [Fas-activated serine/threonine phosphoprotein] [Li 2004a, Li 2004b, Izquierdo 2007, Zhi 2013]; the interaction of the enzyme with protein BCL-XL is involved in regulation of mitochondrial metabolism during Fas-induced apoptosis [Li 2004a]; ATP + TIA-1 -> ADP + phosphorylated TIA-1 (FAST serves as a sensor for mitochondrial stress modulating a TIA-1 regulated posttranscriptional stress response program, FAST might prevent TIA-1 mediated silencing of mRNA encoding inhibitors of of apoptosis) [Li 2004b]; FAST serves as a sensor for mitochondrial stress modulating a TIA-1 regulated posttranscriptional stress response program, FAST is a survival protein, modulating the NF-kappaB-dependent survival pathway, and has antiapoptotic effects inhibiting Fas-and UV-induced apoptosis, involving activation of caspase-3, its antiapoptotic effects are inhibited by TIA-1, FAST might prevent TIA-1 mediated silencing of mRNA encoding inhibitors of of apoptosis [Li 2004b]; ATP + [T-cell intracellular antigen 1] -> ADP + [T-cell intracellular antigen 1 phosphoprotein] (FAST K is known to interact with and phosphorylate TIA-1, effects of FAST K on other splicing factors and associated splicing regulatory motifs are mediated by changes in the function of TIA-1/TIAR, i.e. T-cell intracellular antigen 1 and TIA-related proteins, interaction analysis of FAST K with TIA, overview) [Izquierdo 2007]; Fas signaling is connected with the activity of splicing factors that modulate Fas alternative splicing, suggesting the existence of an autoregulatory loop that could serve to amplify Fas responses, overview [Izquierdo 2007]
Substrates and products in Homo sapiens: ATP + TIA-1 -> ADP + ? [Tian 1995]; the enzyme interacts with BCL-XL requiring the BCL-2-homology-3 (BH3)-related domain and the MTD domain of BCL-XL [Li 2004a]; ATP + TIA-1 -> ADP + phosphorylated TIA-1 [Li 2004b]; the enzyme interacts with BCL-XL at the outer mitochondrial membrane [Li 2004b]; ATP + Fas-activated serine/threonine protein -> ADP + Fas-activated serine/threonine phosphoprotein [Izquierdo 2007]; ATP + [T-cell intracellular antigen 1] -> ADP + [T-cell intracellular antigen 1 phosphoprotein] (in vitro phosphorylation of TIA-1 by FAST K results in enhanced U1 snRNP recruitment, overview) [Izquierdo 2007]
Cofactors in Homo sapiens: ATP [Li 2004a, Li 2004b, Izquierdo 2007]
Activators (+) in Homo sapiens: rapidly activated during Fas-mediated apoptosis [Tian 1995]
Function in Homo sapiens: drug target (FASTK is an important protein with its valuable implications in various diseases as it serves as a potential drug target) [Amin 2020]; physiological function (the enzyme (FASTK) is a mitochondria-associated nuclear protein that inhibits Fas- and UV-induced apoptosis) [Amin 2020]
Expression in Homo sapiens: up-regulated (miR-106a-5p upregulates enzyme expression via a post-transcriptional mechanism and by affecting its mRNA stability) [Zhi 2013]
Localisation in Homo sapiens: mitochondrion (enzyme has a mitochondrial targeting domain) [Li 2004a, Li 2004b]; mitochondrial outer membrane (interaction with BCL-XL) [Li 2004b]
Source tissue in Homo sapiens: JURKAT cell [Tian 1995]; HeLa cell [Li 2004a, Li 2004b]; astrocytoma cell [Zhi 2013]; U-251 cell [Zhi 2013]
Post-translational modification in Homo sapiens: phosphoprotein (enzyme is phosphorylated on serine and threonine residues. In response to Fas ligation, it is rapidly dephosphorylated and concomitantly activated to phosphorylate TIA-1) [Tian 1995]
Organic solvents in Homo sapiens: urea (the folding/unfolding transitions of urea-induced denaturation is monitored with the help of circular dichroism, intrinsic fluorescence, and UV absorption spectroscopies. Analysis of transition curves obtained from different probes reveal a coincidence of denaturation curves, suggesting that folding/unfolding of FASTK follows a two-state process with the midpoint (Cm) value at 3.50 M. Urea-induced denaturation curves are further analyzed to estimate change in the Gibbs free energy in the absence of urea (DGD0) associated with the equilibrium of denaturation. To get atomistic insights into the urea-induced denaturation of FASTK, an all-atom molecular dynamics simulation for 100 ns is performed) [Amin 2020]
Cloning in Homo sapiens: overexpression of HA-tagged enzyme in HeLa cells and in COS-7 cells, expression of GFP-tagged enzyme in COS-7 cells [Li 2004a]; overexpression of HA-tagged enzyme in HeLa cells and in COS-7 cells, recombinant FAST promotes the expression of co-transfected reporter proteins, e.g. beta-galactosidase, via its TIA-1 binding domain, and increases the expression of endogenous cIAP-1 and XIAP, but not GAPDH, in HeLa cells [Li 2004b]; HA-tagged FAST K overexpression in HeLa cells enhances exon 6 inclusion of Fas reporters transfected in the cells, effects of FAST K are mediated by changes in the function of TIA-1/TIAR, i.e. T-cell intracellular antigen 1, and TIA-related proteins, the effects of FAST K overexpression are largely suppressed by depletion of TIA-1 and TIAR and are significantly compromised by mutation of a TIA-1/TIAR-responsive enhancer present downstream of exon 6 5' splice site, expression of GST-tagged TIA in HeLa cells [Izquierdo 2007]; kinase domain of FASTK353-444 is cloned in pET28a, and the recombinant FASTK is expressed in Escherichia coli BL21 (DE3) cells [Amin 2020]
Purification in Homo sapiens: partially, subcellular fractionation [Li 2004a]; kinase domain of FASTK353-444 [Amin 2020]
Renaturation in Homo sapiens: the folding/unfolding transitions of urea-induced denaturation is monitored with the help of circular dichroism, intrinsic fluorescence, and UV absorption spectroscopies [Amin 2020]
Application in Homo sapiens: medicine (the increased enzyme expression of is significantly associated with poor survival outcome in astrocytoma patients) [Zhi 2013]
Names used in Homo sapiens: Fas-activated serine/threonine kinase [Tian 1995, Izquierdo 2007, Amin 2020]; Fas-activated serine/threonine phosphoprotein [Li 2004b]; FAST K [Izquierdo 2007]; FASTK [Zhi 2013]

Protein in Mus musculus: Fastk (Q9JIX9) [Jourdain 2015, Zhang 2020]
Natural substrates and products in Mus musculus: ATP + [Fas-activated serine/threonine protein] -> ADP + [Fas-activated serine/threonine phosphoprotein] [Jourdain 2015]
Function in Mus musculus: malfunction (ablating enzyme expression in cultured cells and mice results specifically in loss of ND6 mRNA and reduced complex I activity in vivo) [Jourdain 2015]; physiological function (the mitochondrial isoform is essential for ND6 mRNA biogenesis and complex I activity) [Jourdain 2015]; drug target (restoration of FASTK expression through genetic approaches might be a promising therapeutic strategy for alcoholic cardiomyopathy (ACM)) [Zhang 2020]; malfunction (compared to wild type control, alcohol-related myocardial morphological (hypertrophy, fibrosis and cardiomyocyte apoptosis) and functional (reduced ejection fraction and compromised cardiomyocyte contraction) anomalies are worsened in FASTK deficient mice) [Zhang 2020]; physiological function (the enzyme is a key post-transcriptional regulator of mitochondrial gene expression. Accelerated FASTK mRNA degradation induced by oxidative stress is responsible for the destroyed myocardial mitochondrial gene expression and respiratory function in alcoholic cardiomyopathy) [Zhang 2020]
Localisation in Mus musculus: cytosol [Jourdain 2015]; mitochondrion (localizes to mitochondrial RNA granules) [Jourdain 2015]
Source tissue in Mus musculus: 143B cell [Jourdain 2015]; MEF cell [Jourdain 2015]
Subunits in Mus musculus: x * 50000, mitochondrial isoform, SDS-PAGE [Jourdain 2015]; x * 60000, cytosolic isoform, SDS-PAGE [Jourdain 2015]
Molecular weight in Mus musculus: 50000 Da [Jourdain 2015]; 60000 Da [Jourdain 2015]
Names used in Mus musculus: FASTK [Jourdain 2015, Zhang 2020]

References:
[Tian 1995] Tian, Q.; Taupin, J.; Elledge, S.; Robertson, M.; Anderson, P. Fas-activated serine/threonine kinase (FAST) phosphorylates TIA-1 during Fas-mediated apoptosis (1995), J. Exp. Med., 182, 865-874.
[Li 2004a] Li, W.; Kedersha, N.; Chen, S.; Gilks, N.; Lee, G.; Anderson, P. FAST is a BCL-XL-associated mitochondrial protein (2004), Biochem. Biophys. Res. Commun., 318, 95-102.
[Li 2004b] Li, W.; Simarro, M.; Kedersha, N.; Anderson, P. FAST is a survival protein that senses mitochondrial stress and modulates TIA-1-regulated changes in protein expression (2004), Mol. Cell. Biol., 24, 10178-10732.
[Izquierdo 2007] Izquierdo, J.M.; Valcarcel, J. Fas-activated serine/threonine kinase (FAST K) synergizes with TIA-1/TIAR proteins to regulate Fas alternative splicing (2007), J. Biol. Chem., 282, 1539-1543.
[Jourdain 2015] Jourdain, A.A.; Koppen, M.; Rodley, C.D.; Maundrell, K.; Gueguen, N.; Reynier, P.; Guaras, A.M.; Enriquez, J.A.; Anderson, P.; Simarro, M.; Martinou, J.C. A mitochondria-specific isoform of FASTK is present in mitochondrial RNA granules and regulates gene expression and function (2015), Cell Rep., 10, 1110-1121.
[Zhi 2013] Zhi, F.; Zhou, G.; Shao, N.; Xia, X.; Shi, Y.; Wang, Q.; Zhang, Y.; Wang, R.; Xue, L.; Wang, S.; Wu, S.; Peng, Y.; Yang, Y. miR-106a-5p inhibits the proliferation and migration of astrocytoma cells and promotes apoptosis by targeting FASTK (2013), PLoS ONE, 8, e72390.
[Amin 2020] Amin, S.A.; Ghosh, K.; Gayen, S.; Jha, T. Chemical-informatics approach to COVID-19 drug discovery Monte Carlo based QSAR, virtual screening and molecular docking study of some in-house molecules as papain-like protease (PLpro) inhibitors (2020), J. Biomol. Struct. Dyn., 2020, 1-10 .
[Zhang 2020] Zhang, F.; Wang, K.; Zhang, S.; Li, J.; Fan, R.; Chen, X.; Pei, J. Accelerated FASTK mRNA degradation induced by oxidative stress is responsible for the destroyed myocardial mitochondrial gene expression and respiratory function in alcoholic cardiomyopathy (2020), Redox Biol., 38, 101778 .